MIBiG BGC0000799: colanic acid

Organism: Escherichia coli (NCBI taxon 562)
Biosynthetic class: saccharide
Locus: U38473.1
Annotation: completeness unknown, quality questionable.

Compounds
- colanic acid: bioactivity: adhesion

Genes, in cluster order
- wza (AAC77833.1; 289 aa, + strand): putative outer membrane lipoprotein. predicted role: transport; domains Poly_export
- wzb (AAC77834.1; 147 aa, + strand): putative acid phosphatase
- wzc (AAC77835.1; 720 aa, + strand): putative membrane-associated ATP-hydrolase. predicted role: biosynthetic, additional
- wcaA (AAC77836.1; 279 aa, + strand): putative glycosyl transferase. predicted role: biosynthetic, additional; domains Glycos_transf_2
- wcaB (AAC77837.1; 162 aa, + strand): putative acetyl transferase
- wcaC (AAC77838.1; 405 aa, + strand): putative glycosyltransferase. predicted role: biosynthetic, additional; domains Glycos_transf_1
- wcaD (AAC77839.1; 405 aa, + strand): putative colanic acid polymerase
- wcaE (AAC77840.1; 248 aa, + strand): putative glycosyl transferase. predicted role: biosynthetic, additional; domains Glycos_transf_2
- wcaF (AAC77841.1; 182 aa, + strand): putative acetyl transferase. predicted role: biosynthetic, additional
- gmd (AAC77842.1; 373 aa, + strand): GDP-D-mannose dehydratase. predicted role: biosynthetic, additional; domains RmlD_sub_bind
- fcl (AAC77843.1; 321 aa, + strand): GDP-L-fucose synthetase. predicted role: biosynthetic, additional; domains RmlD_sub_bind
- gmm (AAC77844.1; 160 aa, + strand): GDP-mannose mannosyl hydrolase
- wcaI (AAC77845.1; 407 aa, + strand): putative glycosyl transferase. predicted role: biosynthetic, additional; domains Glycos_transf_1
- manC (AAC77846.1; 478 aa, + strand): mannose-1-P guanosyltransferase. predicted role: biosynthetic, additional; domains NTP_transf_3, MannoseP_isomer
- manB (AAC77847.1; 456 aa, + strand): phosphomannomutase
- wcaJ (AAC77848.1; 464 aa, + strand): putative UDP-glucose lipid carrier transferase. predicted role: biosynthetic, additional; domains Bac_transf
- wzx (AAC77849.1; 492 aa, + strand): putative export protein. predicted role: biosynthetic, additional; domains Polysacc_synt
- wcaK (AAC77850.1; 426 aa, + strand): unknown
- wcaL (AAC77851.1; 406 aa, + strand): putative glycosyl transferase. predicted role: biosynthetic, additional; domains Glycos_transf_1
- orf1.3 (AAC77852.1; 464 aa, + strand): unknown
- galF (AAC77853.1; 297 aa, + strand): possible glucose-1-P uridylyl transferase isozyme. predicted role: biosynthetic, additional; domains NTP_transf_3

References: PMID 8759852